Compound: 2-(p-Methoxyphenyl)-3-(m-chlorophenyl)acrylonitrile
KEGG compound C14936

Properties:
Formula: C16H12ClNO
Exact mass: 269.0607
Mol weight: 269.72

Cross-references:
PubChem: 17395934
ChEBI: 79461
NIKKAJI: J2.790.739C
